PLA2R1: pathway-derived functional interactions
Reactome functional interaction network. Organism: Homo sapiens.

- PLA2R1 inhibits (-) [inhibition] PLA2G10, PLA2G12A, PLA2G1B, PLA2G2A, PLA2G2D, PLA2G2E, PLA2G2F, PLA2G3, PLA2G5.